2-(N-morpholino)ethanesulfonic acid (cpd30638) in ModelSEED biochemistry

formula C6H12NO4S, charge -1, mass 195.0; SMILES O=S(=O)([O-])CCN1CCOCC1; InChIKey SXGZJKUKBWWHRA-UHFFFAOYSA-M

Synonyms: 2-(N-morpholino)ethanesulfonate; 2-(morpholin-4-yl)ethanesulfonate; 2-morpholin-4-ylethanesulfonate; MES

MetaCyc CPD-23323

Formed in:
- 2-(N-morpholino)ethanesulfonic acid [inside] <=> 2-(N-morpholino)ethanesulfonic acid [outside] (rxn39139)